#  fructose-1,6-bisphosphatase

Organism: Escherichia coli K-12

## Subunits
Uncharacterized protein yggF (yggF, UniProt P21437), 2 copies, EC 3.1.3.11. Involved in glycerol metabolic process. Specific function unknown.
Phosphatase ybhA (ybhA, UniProt P21829), EC 3.1.3.74. Involved in catalytic activity. Catalyzes the dephosphorylation of the artificial chromogenic substrate p-nitrophenyl phosphate (pNPP) and of the natural substrates pyridoxalphosphate and erythrose 4-phosphate.
Fructose-1,6-bisphosphatase class 2 (glpX, UniProt P0A9C9), 2 copies, EC 3.1.3.11. Involved in glycerol metabolic process. D-fructose 1,6-bisphosphate + H(2)O = D- fructose 6-phosphate + phosphate.
Fructose-1,6-bisphosphatase class 1 (fbp, UniProt P0A993), 4 copies, EC 3.1.3.11. Involved in phosphoric ester hydrolase activity. D-fructose 1,6-bisphosphate + H(2)O = D- fructose 6-phosphate + phosphate.

## Reactions catalysed
Fructose 1,6-bisphosphate + Water => Phosphate + β-D-fructofuranose 6-phosphate